Relations of Homo sapiens FNDC1 in Comparative Toxicogenomics Database, through Pathway Commons
Gene-to-gene relations here were derived automatically, often by joining two papers through a shared chemical. They need not mean that one gene acts on the other.

FNDC1 has its expression controlled by NOG [PMID 27188386].
FNDC1 is affected by 17beta-estradiol [PMID 20660070]; 2,2',5,5'-tetrachlorobiphenyl [PMID 36804509]; Aflatoxin B2 alpha [PMID 30157460]; Arsenic Trioxide [PMID 26705709]; CGP 52608 [PMID 28238834]; S-(1,2-dichlorovinyl)-L-cysteine [PMID 35811015]; aflatoxin B1 [PMID 27153756]; arsenite(3-) [PMID 23974009]; benzo[a]pyrene [PMID 27901495, 30157460]; benzo[e]pyrene [PMID 30157460]; bis(2-ethylhexyl) phthalate [PMID 31163220]; bisphenol A [PMID 31601247]; butanal [PMID 26079696]; dexamethasone [PMID 25047013]; dorsomorphin [PMID 27188386]; doxorubicin [PMID 29803840]; entinostat [PMID 26272509, 27188386]; fulvestrant [PMID 31601247]; lead(0) [PMID 19921347]; lipopolysaccharide [PMID 35811015]; methapyrilene [PMID 30157460]; phenylmercury acetate [PMID 27188386]; progesterone [PMID 20660070]; valproic acid [PMID 23179753, 24383497, 24935251, 25979313, 26272509, 27188386 and 2 more].
FNDC1 is in a complex with RORA.